HSD17B1: pathway-derived functional interactions
Reactome functional interaction network. Organism: Homo sapiens.

HSD17B1 is acted on by [expression control] SP1, SP3, TFAP2A.